Pathway figure: Activin-A Induces Early Differential Gene Expression Exclusively in Periodontal Ligament Fibroblasts from Fibrodysplasia Ossificans Progressiva Patients
Paper: Activin-A Induces Early Differential Gene Expression Exclusively in Periodontal Ligament Fibroblasts from Fibrodysplasia Ossificans Progressiva Patients. Ton Schoenmaker, et al. Biomedicines. 2021 Jun;9(6):629. PMC8229991, F2
Text mining of the figure suggests these Homo sapiens genes: INHBA, SMAD9, ACVR1C, SMAD1, ACVR1, SMAD4, ACVR2B, SMAD7, SMAD2, SMAD3, BMPR2, ACVR2A, FST, INHBB, FSTL3, SMAD5

Caption: TGF-beta, BMP, and Activin signaling pathways are associated with upregulated genes by Activin-A. (A) Association with TGF-beta signaling pathway; (B) Association with BMP receptor signaling pathway. (C) Association with Activin signaling pathway. Pathway analysis on non-FDR-corrected differentially expressed genes with p < 0.01 performed with GeneMania (genemania.org, accessed on 21 September 2020). Figures are adjustments of the enrichment map of consolidated pathways TGF-beta signaling (MSigDB M2642) (A), BMP receptor signaling (MSigDB M181) (B), and signaling by Activin (MSigDB M26965) (C), Boxed genes are genes from the input list; the other genes are relevant genes added by GeneMania. Size of the nodes is dependent on the number of interactions that gene has with the network.
